cholesterol + reduced [NADPH--hemoprotein reductase] + O2 = 25-hydroxycholesterol + oxidized [NADPH--hemoprotein reductase] + H2O + H(+)
Rhea reaction RHEA:50256

Left side:
- cholesterol: CHEBI:16113; formula C27H46O, charge 0; SMILES CC(C)CCC[C@@H](C)[C@H]1CC[C@H]2[C@@H]3CC=C4C[C@@H](O)CC[C@]4(C)[C@H]3CC[C@]12C
- reduced [NADPH--hemoprotein reductase]: GENERIC:11964; reactive part FMNH2 (CHEBI:57618)
- O2 [dioxygen]: CHEBI:15379; formula O2, charge 0; SMILES O=O
Right side:
- 25-hydroxycholesterol: CHEBI:42977; formula C27H46O2, charge 0; SMILES C[C@H](CCCC(C)(C)O)[C@H]1CC[C@H]2[C@@H]3CC=C4C[C@@H](O)CC[C@]4(C)[C@H]3CC[C@]12C
- oxidized [NADPH--hemoprotein reductase]: GENERIC:11965; reactive part FMN (CHEBI:58210)
- H2O [water]: CHEBI:15377; formula H2O, charge 0; SMILES O
- H(+) [hydron]: CHEBI:15378; formula H, charge 1; SMILES [H+]
Reaction SMILES (left to right): [H][C@@]12C/C=C3/C[C@@H](O)CC[C@]3(C)[C@@]1([H])CC[C@@]1(C)[C@@]2([H])CC[C@]1([H])[C@H](C)CCCC(C)C.CC1=C(C)C=C2C(=C1)NC1=C(NC(=O)NC1=O)N2C[C@H](O)[C@H](O)[C@H](O)COP(=O)([O-])[O-].O=O>>[H][C@@]12C/C=C3/C[C@@H](O)CC[C@]3(C)[C@@]1([H])CC[C@@]1(C)[C@@]2([H])CC[C@]1([H])[C@H](C)CCCC(C)(C)O.CC1=C(C)C=C2C(=C1)/N=C1/C(=O)[N-]C(=O)N=C1N2C[C@H](O)[C@H](O)[C@H](O)COP(=O)([O-])[O-].[H]O[H].[H+]
Status: approved, chemically balanced.

Enzymes curated in Swiss-Prot (18 proteins, 15 organisms):
- Homo sapiens (Human): CYP1A2, Cytochrome P450 1A2 (P05177; physiological direction left-to-right; experimental; PMID:21576599); CYP3A4, Cytochrome P450 3A4 (P08684; physiological direction left-to-right; experimental; PMID:21576599); CYP2D6, Cytochrome P450 2D6 (P10635; physiological direction left-to-right; experimental; PMID:21576599); CYP2C9, Cytochrome P450 2C9 (P11712; physiological direction left-to-right; experimental; PMID:21576599)
- Balaenoptera acutorostrata (Common minke whale) (Balaena rostrata): CYP1A2, Cytochrome P450 1A2 (Q3LFT9; physiological direction left-to-right; by similarity)
- Callithrix jacchus (White-tufted-ear marmoset) (Simia Jacchus): CYP1A2, Cytochrome P450 1A2 (O77810; physiological direction left-to-right; by similarity)
- Canis lupus familiaris (Dog) (Canis familiaris): CYP1A2, Cytochrome P450 1A2 (P56592; physiological direction left-to-right; by similarity)
- Cavia porcellus (Guinea pig): CYP1A2, Cytochrome P450 1A2 (Q64391; physiological direction left-to-right; by similarity)
- Felis catus (Cat) (Felis silvestris catus): CYP1A2, Cytochrome P450 1A2 (Q5KQT6; physiological direction left-to-right; by similarity)
- Macaca fascicularis (Crab-eating macaque) (Cynomolgus monkey): CYP1A2, Cytochrome P450 1A2 (O77809; physiological direction left-to-right; by similarity)
- Macaca fuscata fuscata (Japanese macaque): CYP1A2, Cytochrome P450 1A2 (Q4H4C3; physiological direction left-to-right; by similarity)
- Mesocricetus auratus (Golden hamster): CYP1A2, Cytochrome P450 1A2 (P24453; physiological direction left-to-right; by similarity)
- Mus musculus (Mouse): Cyp1a2, Cytochrome P450 1A2 (P00186; physiological direction left-to-right; by similarity)
- Oryctolagus cuniculus (Rabbit): CYP1A2, Cytochrome P450 1A2 (P00187; physiological direction left-to-right; by similarity)
- Pan paniscus (Pygmy chimpanzee) (Bonobo): CYP2D6, Cytochrome P450 2D6 (Q2XNC9; physiological direction left-to-right; by similarity)
- Pan troglodytes (Chimpanzee): CYP2D6, Cytochrome P450 2D6 (Q2XNC8; physiological direction left-to-right; by similarity)
- Pongo abelii (Sumatran orangutan) (Pongo pygmaeus abelii): CYP1A2, Cytochrome P450 1A2 (Q5RBQ1; physiological direction left-to-right; by similarity)
- Rattus norvegicus (Rat): Cyp1a2, Cytochrome P450 1A2 (P04799; physiological direction left-to-right; by similarity)

Literature: PMID:21576599
